Organism: Methylobacillus flagellatus (strain ATCC 51484 / DSM 6875 / VKM B-1610 / KT)

Sub-pathway: 7,8-dihydroneopterin triphosphate from GTP
Step 1 of 1: GTP cyclohydrolase FolE2, gene folE2 (Mfla_2134), UniProt Q1GZD6, EC 3.5.4.16
  GTP + H2O = 7,8-dihydroneopterin 3'-triphosphate + formate + H(+) [RHEA:17473]
  Function: Converts GTP to 7,8-dihydroneopterin triphosphate.
  Evidence for the pathway: by sequence model

Pathway: 7,8-dihydroneopterin triphosphate biosynthesis (cofactor biosynthesis) in Methylobacillus flagellatus (strain ATCC 51484 / DSM 6875 / VKM B-1610 / KT).
